Pathway: phosphatidylethanolamine biosynthesis
Organism: Xanthomonas campestris pv. campestris (strain ATCC 33913 / DSM 3586 / NCPPB 528 / LMG 568 / P 25)

Class: Phospholipid metabolism

Sub-pathway: phosphatidylethanolamine from CDP-diacylglycerol
Step 2 of 2: Phosphatidylserine decarboxylase proenzyme, gene psd (XCC2555), UniProt Q8P7Q6, EC 4.1.1.65
  a 1,2-diacyl-sn-glycero-3-phospho-L-serine + H(+) = a 1,2-diacyl-sn-glycero-3-phosphoethanolamine + CO2 [RHEA:20828]
  Cofactors: pyruvate
  Location: Cell membrane; Peripheral membrane protein
  Evidence for the pathway: by sequence model
